# Cebpa (CCAAT/enhancer binding protein alpha)

Organism: Mus musculus
Source: TRRUST v2
Content: regulatory links found by sentence-based text mining and checked by hand

Activated targets (13):
- Amelx (amelogenin, X-linked): PMID 16595692
- Bcl2 (B cell leukemia/lymphoma 2): PMID 18987666, 21813505
- Cflar (CASP8 and FADD-like apoptosis regulator): PMID 18987666
- Clu (clusterin): PMID 21464964
- Il12b (interleukin 12b): PMID 10940886
- Il4 (interleukin 4): PMID 21454593
- Lpin1 (lipin 1): PMID 18930917
- Nfkb1 (nuclear factor of kappa light polypeptide gene enhancer in B cells 1, p105): PMID 19380823, 21813505
- Nos2 (nitric oxide synthase 2, inducible): PMID 10198420, 16146692
- Pck1 (phosphoenolpyruvate carboxykinase 1, cytosolic): PMID 12560325
- Ptgs2 (prostaglandin-endoperoxide synthase 2): PMID 16146692, 20506344
- Scgb1a1 (secretoglobin, family 1A, member 1): PMID 10745028, 11193754, 12161423
- Slc2a4 (solute carrier family 2 (facilitated glucose transporter), member 4): PMID 12641495

Repressed targets (1):
- Crabp2 (cellular retinoic acid binding protein II): PMID 20228061

Targets, direction not stated (10):
- Abca3 (ATP-binding cassette, sub-family A member 3): PMID 17890326
- Alb (albumin): PMID 10542249
- Aldh3a1 (aldehyde dehydrogenase family 3, subfamily A1): PMID 10591537
- Apod (apolipoprotein D): PMID 20493910
- Elane (elastase, neutrophil expressed): PMID 8756629
- Mstn (myostatin): PMID 18334608
- Nr1h3 (nuclear receptor subfamily 1, group H, member 3): PMID 12054659
- Prtn3 (proteinase 3): PMID 10677505
- Spi1 (Spi-1 proto-oncogene): PMID 12949251
- Zbtb16 (zinc finger and BTB domain containing 16): PMID 19723763
